# p21 (RAC1) activated kinase 5
Class: enzyme
Family: PAKB subfamily
Genes: human PAK5; mouse Pak5; rat Pak5

Ligands:
AMG28 (inhibitor, inhibition; pIC50 7.0; human; PMID 36111834)
GSK690693 (inhibitor, inhibition; pIC50 7.3; human; PMID 18800763)
PF-3758309 (inhibitor, inhibition, non-selective; pIC50 6.8; human; PMID 26191365)
compound 4 [PMID: 24432870] (inhibitor, inhibition, family selective; pIC50 7.4; human; PMID 26191365)